EC 2.5.1.18: glutathione transferase (BRENDA) (part 16 of 27)

Protein in Macaca mulatta: rhesus monkey [Asaoka 1977a, Asaoka 1977b]; A0A023JBX5, A0A023JCA8, A0A023JCQ7, GSTT1 (A0A023JCR6), F6TP78, GSTM4 (F6WWX7), HPGDS (F6Z1G0), GSTM3 (F7H5D7), GSTO2 (G7N132), GSTT2 (G8F1C9), GSTP1 (H9Z845), GSTK1 (I0FRI5) (A0A023JBX5: isoform GSTM2; A0A023JCA8: isoform GSTA5; A0A023JCQ7: isoform GSTA3; GSTT1 (A0A023JCR6): isoform GSTT1; F6TP78: isoform GSTA4; GSTM4 (F6WWX7): isoform GSTM4; HPGDS (F6Z1G0): isoform GSTS1; GSTM3 (F7H5D7): isoform GSTM3; GSTO2 (G7N132): isoform GSTO2; GSTT2 (G8F1C9): isoform GSTT2; GSTP1 (H9Z845): isoform GSTP1; GSTK1 (I0FRI5): isoform GSTK1) [Uno 2013]
Substrates and products in Macaca mulatta: glutathione + 1,2-dichloro-4-nitrobenzene -> ? [Asaoka 1977a, Asaoka 1977b]; glutathione + 1-chloro-2,4-dinitrobenzene -> S-2,4-dinitrophenylglutathione + HCl (best substrate) [Asaoka 1977a]; glutathione + 4-nitrobenzyl chloride -> ? [Asaoka 1977a, Asaoka 1977b]; glutathione + trans-4-phenyl-3-buten-2-one -> ? [Asaoka 1977a, Asaoka 1977b]; specificity [Asaoka 1977a]; glutathione + 4-nitrophenyl bromide -> ? [Asaoka 1977b]; 1,2-epoxy-3-(4-nitrophenoxy)propane + glutathione -> ? [Uno 2013]; 1-chloro-2,4-dinitrobenzene + glutathione -> ? [Uno 2013]
Inhibitors (-) in Macaca mulatta: 2,4,6-Trinitrobenzenesulfonate [Asaoka 1977b]; benzene hexachloride [Asaoka 1977b]; Cd2+ (3.3 mM) [Asaoka 1977b]; Co2+ (3.3 mM) [Asaoka 1977b]; Cu2+ (3.3 mM) [Asaoka 1977b]; guanidine hydrochloride (reversible denaturation at 3.2 M) [Asaoka 1977b]; Hg2+ (3.3 mM) [Asaoka 1977b]; iodoacetate (weak) [Asaoka 1977b]; N-ethylmaleimide (weak) [Asaoka 1977b]; Ni2+ (3.3 mM) [Asaoka 1977b]; Phenylglyoxal [Asaoka 1977b]; Sodium dodecyl sulfate (denaturates irreversibly at 0.03 M) [Asaoka 1977b]; Urea (denaturates at 7.2 M, reversible) [Asaoka 1977b]; vinylpyridine (weak) [Asaoka 1977b]; Zn2+ (3.3 mM) [Asaoka 1977b]
KM in Macaca mulatta: 0.25 mM for glutathione [Asaoka 1977b]; 1.4 mM for 1,2-dichloro-4-nitrobenzene [Asaoka 1977b]
Specific activity in Macaca mulatta: 0.41 µmol/min/mg [Asaoka 1977a]
Localisation in Macaca mulatta: cytosol [Uno 2013]
Source tissue in Macaca mulatta: liver [Asaoka 1977a, Asaoka 1977b, Uno 2013]; adrenal gland [Uno 2013]; brain [Uno 2013]; heart [Uno 2013]; jejunum [Uno 2013]; kidney [Uno 2013]; lung [Uno 2013]; testis [Uno 2013]
Subunits in Macaca mulatta: dimer (2 * 24000, SDS-PAGE) [Asaoka 1977b]
Molecular weight in Macaca mulatta: 24000 Da (2 * 24000, SDS-PAGE) [Asaoka 1977b]; 48000 Da (isoenzyme) [Asaoka 1977b]
pH optimum in Macaca mulatta: 7.5-9 (1,2-dichloro-4-nitrobenzene) [Asaoka 1977b]
pH stability in Macaca mulatta: 4.2 (10 min at 37°C, complete loss of activity, at lower pH values somewhat more stable) [Asaoka 1977b]; 7-10 (10 min, 37°C, stable) [Asaoka 1977b]
Thermal stability in Macaca mulatta: 37 °C (pH 7.5, 3 h, stable) [Asaoka 1977b]; 40 °C (10 min, pH 7.5, stable up to 40°C) [Asaoka 1977b]; 40 °C (moderately stable below) [Asaoka 1977b]; 50 °C (complete inactivation within 1 h) [Asaoka 1977b]
Organic solvents in Macaca mulatta: Acetone (stable for 2 h at 5% and 25% acetone) [Asaoka 1977b]; Butanol (90% inactivation at 25% butanol, stable for 2 h at 5% butanol) [Asaoka 1977b]; dimethyl sulfoxide (5% and 25% dimethyl sulfoxide: stable for 2 h) [Asaoka 1977b]; dimethylformamide (stable for 2 h at 5% and 25% dimethylformamide) [Asaoka 1977b]; dioxane (5% dioxane: stable for 2 h) [Asaoka 1977b]; dioxane (25% dioxane: 25% loss of activity) [Asaoka 1977b]; Ethanol (5% and 25% ethanol: stable for 2 h) [Asaoka 1977b]; Methanol (stable at 5% and 25% methanol for 2 h) [Asaoka 1977b]; methyl cellosolve (stable at 5% and 25% methyl cellosolve for 2 h) [Asaoka 1977b]; propanol (stable for 2 h at 5% propanol) [Asaoka 1977b]; propanol (90% loss of activity at 25% propanol) [Asaoka 1977b]
Purification in Macaca mulatta: homogeneity [Asaoka 1977a]
Renaturation in Macaca mulatta: partial regeneration after urea and guanidine hydrochloride denaturation [Asaoka 1977b]
Names used in Macaca mulatta: glutathione-S-transferase [Uno 2013]; GSTA3 (isoform) [Uno 2013]; GSTA4 (isoform) [Uno 2013]; GSTA5 (isoform) [Uno 2013]; GSTK1 (isoform) [Uno 2013]; GSTM2 (isoform) [Uno 2013]; GSTM3 (isoform) [Uno 2013]; GSTM4 (isoform) [Uno 2013]; GSTO2 (isoform) [Uno 2013]; GSTP1 (isoform) [Uno 2013]; GSTS1 (isoform) [Uno 2013]; GSTT1 (isoform) [Uno 2013]; GSTT2 (isoform) [Uno 2013]

Protein in Populus trichocarpa: studied in [Lallement 2014]; D2WL48, D2WL57 [Musdal 2015]
Substrates and products in Populus trichocarpa: 4-nitrobenzyl chloride + glutathione -> S-(4-nitrobenzyl)glutathione + HCl [Lallement 2014]; glutathione + 4-nitrobenzyl chloride -> chloride + S-(4-nitrobenzyl)-glutathione [Lallement 2014]; 1-chloro-2,4-dinitrobenzene + glutathione -> S-(2,4-dinitrophenyl)glutathione + HCl [Musdal 2015]; 1-chloro-2,4-dinitrobenzene + glutathione -> S-(2,4-dinitrophenyl)glutathione + HCl (isoform GSTU45 shows highest activity with 1-chloro-2,4-dinitrobenzene) [Musdal 2015]; 7-chloro-4-nitrobenzo-2-oxa-1,3-diazole + glutathione -> ? [Musdal 2015]; allyl-isothiocyanate + glutathione -> ? [Musdal 2015]; benzyl-isothiocyanate + glutathione -> ? [Musdal 2015]; cumene hydroperoxide + glutathione -> ? [Musdal 2015]; very low or no activity with iodomethane, 1-iodobutane, 1-iodooctane, H2O2, dehydroascorbate, trans-2-hexenal, trans-2-nonenal, 2,4,6-trinitrotoluene, and 2,4-dinitrotoluene [Musdal 2015]; phenethyl isothiocyanate + glutathione -> ? [Musdal 2015]; phenethyl isothiocyanate + glutathione -> ? (isoform GSTU16 shows highest activity with phenethyl isothiocyanate) [Musdal 2015]; propyl-isothiocyanate + glutathione -> ? [Musdal 2015]; sulforaphane + glutathione -> ? [Musdal 2015]
KM in Populus trichocarpa: 0.0065 mM for phenethyl isothiocyanate (isoform GSTU16, pH not specified in the publication, at 30°C) [Musdal 2015]; 0.0256 mM for sulforaphane (isoform GSTU45, pH not specified in the publication, at 30°C) [Musdal 2015]; 0.036 mM for phenethyl isothiocyanate (isoform GSTU45, pH not specified in the publication, at 30°C) [Musdal 2015]; 0.038 mM for cumene hydroperoxide (isoform GSTU16, pH not specified in the publication, at 30°C) [Musdal 2015]; 0.29 mM for 1-chloro-2,4-dinitrobenzene (isoform GSTU45, pH not specified in the publication, at 30°C) [Musdal 2015]; 0.324 mM for allyl-isothiocyanate (isoform GSTU45, pH not specified in the publication, at 30°C) [Musdal 2015]; 0.759 mM for allyl-isothiocyanate (isoform GSTU16, pH not specified in the publication, at 30°C) [Musdal 2015]; 1.69 mM for 1-chloro-2,4-dinitrobenzene (isoform GSTU16, pH not specified in the publication, at 30°C) [Musdal 2015]; 4.853 mM for cumene hydroperoxide (isoform GSTU45, pH not specified in the publication, at 30°C) [Musdal 2015]; 6.178 mM for sulforaphane (isoform GSTU16, pH not specified in the publication, at 30°C) [Musdal 2015]
kcat in Populus trichocarpa: 0.073 s-1 for sulforaphane (isoform GSTU45, pH not specified in the publication, at 30°C) [Musdal 2015]; 0.14 s-1 for phenethyl isothiocyanate (isoform GSTU45, pH not specified in the publication, at 30°C) [Musdal 2015]; 0.25 s-1 for allyl-isothiocyanate (isoform GSTU45, pH not specified in the publication, at 30°C) [Musdal 2015]; 0.27 s-1 for cumene hydroperoxide (isoform GSTU45, pH not specified in the publication, at 30°C) [Musdal 2015]; 0.58 s-1 for cumene hydroperoxide (isoform GSTU16, pH not specified in the publication, at 30°C) [Musdal 2015]; 2.57 s-1 for sulforaphane (isoform GSTU16, pH not specified in the publication, at 30°C) [Musdal 2015]; 2.89 s-1 for 1-chloro-2,4-dinitrobenzene (isoform GSTU16, pH not specified in the publication, at 30°C) [Musdal 2015]; 3.6 s-1 for allyl-isothiocyanate (isoform GSTU16, pH not specified in the publication, at 30°C) [Musdal 2015]; 5.3 s-1 for 1-chloro-2,4-dinitrobenzene (isoform GSTU45, pH not specified in the publication, at 30°C) [Musdal 2015]; 62.9 s-1 for phenethyl isothiocyanate (isoform GSTU16, pH not specified in the publication, at 30°C) [Musdal 2015]
kcat/KM in Populus trichocarpa: 0.06 mM-1 s-1 for cumene hydroperoxide (isoform GSTU45, pH not specified in the publication, at 30°C) [Musdal 2015]; 0.42 mM-1 s-1 for sulforaphane (isoform GSTU16, pH not specified in the publication, at 30°C) [Musdal 2015]; 0.77 mM-1 s-1 for allyl-isothiocyanate (isoform GSTU45, pH not specified in the publication, at 30°C) [Musdal 2015]; 1.7 mM-1 s-1 for 1-chloro-2,4-dinitrobenzene (isoform GSTU16, pH not specified in the publication, at 30°C) [Musdal 2015]; 2.84 mM-1 s-1 for sulforaphane (isoform GSTU45, pH not specified in the publication, at 30°C) [Musdal 2015]; 3.75 mM-1 s-1 for phenethyl isothiocyanate (isoform GSTU45, pH not specified in the publication, at 30°C) [Musdal 2015]; 4.74 mM-1 s-1 for allyl-isothiocyanate (isoform GSTU16, pH not specified in the publication, at 30°C) [Musdal 2015]; 15.37 mM-1 s-1 for cumene hydroperoxide (isoform GSTU16, pH not specified in the publication, at 30°C) [Musdal 2015]; 18.31 mM-1 s-1 for 1-chloro-2,4-dinitrobenzene (isoform GSTU45, pH not specified in the publication, at 30°C) [Musdal 2015]; 9696 mM-1 s-1 for phenethyl isothiocyanate (isoform GSTU16, pH not specified in the publication, at 30°C) [Musdal 2015]
Expression in Populus trichocarpa: up-regulated (expression is induced by exposure of poplar tissues to 2,4,6-trinitrotoluene) [Musdal 2015]
Localisation in Populus trichocarpa: cytoplasm (isoforms GSTL2 and GSTL3) [Lallement 2014]; nucleus (isoforms GSTL2 and GSTL3) [Lallement 2014]; plastid (isoform GSTL1) [Lallement 2014]
Source tissue in Populus trichocarpa: bud [Lallement 2014]; flower [Lallement 2014]; fruit [Lallement 2014]; not detected in leaves and roots [Lallement 2014]; petiole [Lallement 2014]
Subunits in Populus trichocarpa: monomer (x-ray crystallography) [Lallement 2014]; x * 25378, isoform GSTU45, calculated from amino acid sequence [Musdal 2015]; x * 25521, isoform GSTU16, calculated from amino acid sequence [Musdal 2015]
Molecular weight in Populus trichocarpa: 25378 Da [Musdal 2015]; 25521 Da [Musdal 2015]
pI in Populus trichocarpa: 5.6 (isoform GSTU16, calculated from amino acid sequence) [Musdal 2015]; 6 (isoform GSTU45, calculated from amino acid sequence) [Musdal 2015]
Cloning in Populus trichocarpa: expressed in Escherichia coli BL21 Gold (DE3) cells [Musdal 2015]
Purification in Populus trichocarpa: Ni-Sepharose column chromatography [Musdal 2015]; Ni-Sepharose column chromatography, and gel filtration [Musdal 2015]
Names used in Populus trichocarpa: GSTL1 (isoform) [Lallement 2014]; GSTL2 (isoform) [Lallement 2014]; GSTL3 (isoform) [Lallement 2014]; lambda glutathione transferase [Lallement 2014]; GSTU16 (isoform) [Musdal 2015]; GSTU45 (isoform) [Musdal 2015]; tau class glutathione transferase [Musdal 2015]

Protein in Camelus dromedarius: studied in [Perperopoulou 2016]
Substrates and products in Camelus dromedarius: glutathione + 1-chloro-2,4-dinitrobenzene -> chloride + 2,4-dinitrophenyl-glutathione (100% activity) [Perperopoulou 2016]; glutathione + 4-chloro-7-nitrobenzofurazan -> ? (8.2% activity compared to 1-chloro-2,4-dinitrobenzene) [Perperopoulou 2016]; glutathione + 4-nitrobenzyl chloride -> chloride + 4-nitrobenzyl-glutathione (30.5% activity compared to 1-chloro-2,4-dinitrobenzene) [Perperopoulou 2016]; glutathione + allyl isothiocyanate -> ? (58.9% activity compared to 1-chloro-2,4-dinitrobenzene) [Perperopoulou 2016]; glutathione + cumene hydroperoxide -> ? (56.3% activity compared to 1-chloro-2,4-dinitrobenzene) [Perperopoulou 2016]; glutathione + dehydroascorbate -> ? (43.6% activity compared to 1-chloro-2,4-dinitrobenzene) [Perperopoulou 2016]; glutathione + fluorodifen -> ? (1.2% activity compared to 1-chloro-2,4-dinitrobenzene) [Perperopoulou 2016]; glutathione + phenethyl isothiocyanate -> ? (129.7% activity compared to 1-chloro-2,4-dinitrobenzene) [Perperopoulou 2016]; glutathione + sulfanilamide -> ? (81.8% activity compared to 1-chloro-2,4-dinitrobenzene) [Perperopoulou 2016]; glutathione + trans-2-nonenal -> ? (5.9% activity compared to 1-chloro-2,4-dinitrobenzene) [Perperopoulou 2016]; glutathione + trans-4-phenyl-3-buten-2-one -> ? (1.2% activity compared to 1-chloro-2,4-dinitrobenzene) [Perperopoulou 2016]; no activity with bromosulfophthalein, 2,3-dichloro-(4-[2-methylene-butyryl]phenoxy)acetic acid (ethacrynic acid), 2-hydroxyethyl disulfide (2,2-dithiodiethanol), tert-butyl hydroperoxide, and benzoyl peroxide [Perperopoulou 2016]
Inhibitors (-) in Camelus dromedarius: alachlor (about 90% residual activity at 0.1 mM) [Perperopoulou 2016]; alpha-endosulfan (about 55% residual activity at 0.1 mM) [Perperopoulou 2016]; Atrazine (about 95% residual activity at 0.1 mM) [Perperopoulou 2016]; beta-endosulfan (about 90% residual activity at 0.1 mM) [Perperopoulou 2016]; carbendazim (about 80% residual activity at 0.1 mM) [Perperopoulou 2016]; clothianidin (about 85% residual activity at 0.1 mM) [Perperopoulou 2016]; desmedipham (about 62% residual activity at 0.1 mM) [Perperopoulou 2016]; difheberan (about 47% residual activity at 0.1 mM) [Perperopoulou 2016]; Diflubenzuron (about 45% residual activity at 0.1 mM) [Perperopoulou 2016]; endosulfan (about 73% residual activity at 0.1 mM) [Perperopoulou 2016]; epoxiconazole (about 40% residual activity at 0.1 mM, complete inhibition at 0.2 mM) [Perperopoulou 2016]; fenamidone (about 78% residual activity at 0.1 mM) [Perperopoulou 2016]; fenhexamid (about 85% residual activity at 0.1 mM) [Perperopoulou 2016]; fludioxonil (about 81% residual activity at 0.1 mM) [Perperopoulou 2016]; fluopyram (about 82% residual activity at 0.1 mM) [Perperopoulou 2016]; fluoxastrobin (about 75% residual activity at 0.1 mM) [Perperopoulou 2016]; imidacloprid (about 92% residual activity at 0.1 mM) [Perperopoulou 2016]; iprodione (about 60% residual activity at 0.1 mM) [Perperopoulou 2016]; kresoxim-methyl (about 87% residual activity at 0.1 mM) [Perperopoulou 2016]; metalaxyl (about 61% residual activity at 0.1 mM) [Perperopoulou 2016]; not inhibited by spiroteramat, metribuzin and boscalid [Perperopoulou 2016]; permethrin (about 45% residual activity at 0.1 mM) [Perperopoulou 2016]; phenmedipham (about 63% residual activity at 0.1 mM) [Perperopoulou 2016]; picoxystrobin (about 58% residual activity at 0.1 mM) [Perperopoulou 2016]; piroxamine (about 92% residual activity at 0.1 mM) [Perperopoulou 2016]; prothioconazol (about 85% residual activity at 0.1 mM) [Perperopoulou 2016]; pyraclostrobin (about 70% residual activity at 0.1 mM) [Perperopoulou 2016]; pyrimethanil (about 80% residual activity at 0.1 mM) [Perperopoulou 2016]; sodium oxide (about 50% residual activity at 0.1 mM) [Perperopoulou 2016]; teflubenzuron (about 62% residual activity at 0.1 mM) [Perperopoulou 2016]; terbuthylazine (about 97% residual activity at 0.1 mM) [Perperopoulou 2016]; tolclofos-methyl (about 55% residual activity at 0.1 mM) [Perperopoulou 2016]; triadimenol (about 75% residual activity at 0.1 mM) [Perperopoulou 2016]
Inhibitors (-) in Camelus dromedarius: trifloxystrobin (about 65% residual activity at 0.1 mM) [Perperopoulou 2016]; triflumuron (about 70% residual activity at 0.1 mM) [Perperopoulou 2016]; vinclozolin (about 73% residual activity at 0.1 mM) [Perperopoulou 2016]
KM in Camelus dromedarius: 0.047 mM for phenethyl isothiocyanate (at pH 7.0, temperature not specified in the publication) [Perperopoulou 2016]; 0.12 mM for glutathione (with cumene hydroperoxide as cosubstrate, at pH 7.0, temperature not specified in the publication) [Perperopoulou 2016]; 0.25 mM for glutathione (with phenethyl isothiocyanate as cosubstrate, at pH 7.0, temperature not specified in the publication) [Perperopoulou 2016]; 0.45 mM for glutathione (with 1-chloro-2,4-dinitrobenzene as cosubstrate, at pH 7.0, temperature not specified in the publication) [Perperopoulou 2016]; 4.5 mM for 1-chloro-2,4-dinitrobenzene (at pH 7.0, temperature not specified in the publication) [Perperopoulou 2016]; 14.3 mM for cumene hydroperoxide (at pH 7.0, temperature not specified in the publication) [Perperopoulou 2016]
kcat in Camelus dromedarius: 3 s-1 for phenethyl isothiocyanate (at pH 7.0, temperature not specified in the publication) [Perperopoulou 2016]; 3 s-1 for glutathione (with phenethyl isothiocyanate as cosubstrate, at pH 7.0, temperature not specified in the publication) [Perperopoulou 2016]; 4.62 s-1 for 1-chloro-2,4-dinitrobenzene (at pH 7.0, temperature not specified in the publication) [Perperopoulou 2016]; 4.62 s-1 for glutathione (with 1-chloro-2,4-dinitrobenzene as cosubstrate, at pH 7.0, temperature not specified in the publication) [Perperopoulou 2016]; 9.03 s-1 for cumene hydroperoxide (at pH 7.0, temperature not specified in the publication) [Perperopoulou 2016]; 9.03 s-1 for glutathione (with cumene hydroperoxide as cosubstrate, at pH 7.0, temperature not specified in the publication) [Perperopoulou 2016]
kcat/KM in Camelus dromedarius: 0.63 mM-1 s-1 for cumene hydroperoxide (at pH 7.0, temperature not specified in the publication) [Perperopoulou 2016]; 1.03 mM-1 s-1 for 1-chloro-2,4-dinitrobenzene (at pH 7.0, temperature not specified in the publication) [Perperopoulou 2016]; 64.1 mM-1 s-1 for phenethyl isothiocyanate (at pH 7.0, temperature not specified in the publication) [Perperopoulou 2016]
Subunits in Camelus dromedarius: x * about 26000, SDS-PAGE [Perperopoulou 2016]
pH optimum in Camelus dromedarius: 7 [Perperopoulou 2016]
Thermal stability in Camelus dromedarius: 39.4 °C (the enzyme activity remains stable after 5 min at 0-37°C. The melting temperature is 39.4°C) [Perperopoulou 2016]
Cloning in Camelus dromedarius: expressed in Escherichia coli BL-21(DE3) cells [Perperopoulou 2016]
Purification in Camelus dromedarius: Ni-NTA column chromatography and GSH-Sepharose column chromatography [Perperopoulou 2016]
Names used in Camelus dromedarius: GSTP1-1 (isoenzyme) [Perperopoulou 2016]

Protein in Aedes aegypti: PMD and PMD-R strains, the latter is a highly resistant strain, Isla Mujeres (IM) strain, New Orleans (NO) susceptible strain, isozymes GSTE1-GSTE8 [Lumjuan 2011]
Natural substrates and products in Aedes aegypti: only isozymes GSTE2-2 and GSTE5-5 are able to metabolize DDT to DDE [Lumjuan 2011]
Substrates and products in Aedes aegypti: 1-chloro-2,4-dinitrobenzene + glutathione -> S-(2,4-dinitrophenyl)glutathione + HCl [Lumjuan 2011]
KM in Aedes aegypti: 0.03 mM for 1-chloro-2,4-dinitrobenzene (recombinant His6-tagged isozyme GSTE2-2 from strain PMD-R, pH and temperature not specified in the publication) [Lumjuan 2011]; 0.05 mM for 1-chloro-2,4-dinitrobenzene (recombinant His6-tagged isozyme GSTE2-2 from strain NO, pH and temperature not specified in the publication) [Lumjuan 2011]; 0.08 mM for 1-chloro-2,4-dinitrobenzene (recombinant His6-tagged isozyme GSTE4-4, pH and temperature not specified in the publication) [Lumjuan 2011]; 0.19 mM for 1-chloro-2,4-dinitrobenzene (recombinant His6-tagged isozyme GSTE5-5, pH and temperature not specified in the publication) [Lumjuan 2011]; 0.35 mM for 1-chloro-2,4-dinitrobenzene (recombinant His6-tagged isozyme GSTE8-8, pH and temperature not specified in the publication) [Lumjuan 2011]; 0.41 mM for 1-chloro-2,4-dinitrobenzene (recombinant His6-tagged isozyme GSTE3-3, pH and temperature not specified in the publication) [Lumjuan 2011]; 0.46 mM for 1-chloro-2,4-dinitrobenzene (recombinant His6-tagged isozyme GSTE7-7, pH and temperature not specified in the publication) [Lumjuan 2011]; 2.2 mM for glutathione (recombinant His6-tagged isozyme GSTE7-7, pH and temperature not specified in the publication) [Lumjuan 2011]; 3 mM for glutathione (recombinant His6-tagged isozyme GSTE3-3, pH and temperature not specified in the publication) [Lumjuan 2011]; 3.8 mM for glutathione (recombinant His6-tagged isozyme GSTE4-4, pH and temperature not specified in the publication) [Lumjuan 2011]; 4.1 mM for glutathione (recombinant His6-tagged isozyme GSTE8-8, pH and temperature not specified in the publication) [Lumjuan 2011]; 7 mM for glutathione (recombinant His6-tagged isozyme GSTE2-2 from strain PMD-R, pH and temperature not specified in the publication) [Lumjuan 2011]; 13.2 mM for glutathione (recombinant His6-tagged isozyme GSTE5-5, pH and temperature not specified in the publication) [Lumjuan 2011]; 13.6 mM for glutathione (recombinant His6-tagged isozyme GSTE2-2 from strain NO, pH and temperature not specified in the publication) [Lumjuan 2011]; 26.1 mM for glutathione (recombinant His6-tagged isozyme GSTE1-1, pH and temperature not specified in the publication) [Lumjuan 2011]; 113 mM for 1-chloro-2,4-dinitrobenzene (recombinant His6-tagged isozyme GSTE1-1, pH and temperature not specified in the publication) [Lumjuan 2011]
kcat in Aedes aegypti: 6 s-1 for glutathione (recombinant His6-tagged isozyme GSTE8-8, pH and temperature not specified in the publication) [Lumjuan 2011]; 6 s-1 for 1-chloro-2,4-dinitrobenzene (recombinant His6-tagged isozyme GSTE8-8, pH and temperature not specified in the publication) [Lumjuan 2011]; 7 s-1 for glutathione (recombinant His6-tagged isozyme GSTE7-7, pH and temperature not specified in the publication) [Lumjuan 2011]; 7 s-1 for 1-chloro-2,4-dinitrobenzene (recombinant His6-tagged isozyme GSTE7-7, pH and temperature not specified in the publication) [Lumjuan 2011]; 10 s-1 for glutathione (recombinant His6-tagged isozyme GSTE1-1, pH and temperature not specified in the publication) [Lumjuan 2011]; 10 s-1 for 1-chloro-2,4-dinitrobenzene (recombinant His6-tagged isozyme GSTE1-1, pH and temperature not specified in the publication) [Lumjuan 2011]; 11 s-1 for glutathione (recombinant His6-tagged isozyme GSTE2-2 from strain NO, pH and temperature not specified in the publication) [Lumjuan 2011]; 11 s-1 for 1-chloro-2,4-dinitrobenzene (recombinant His6-tagged isozyme GSTE2-2 from strain NO, pH and temperature not specified in the publication) [Lumjuan 2011]; 23 s-1 for glutathione (recombinant His6-tagged isozyme GSTE2-2 from strain PMD-R, pH and temperature not specified in the publication) [Lumjuan 2011]; 23 s-1 for 1-chloro-2,4-dinitrobenzene (recombinant His6-tagged isozyme GSTE2-2 from strain PMD-R, pH and temperature not specified in the publication) [Lumjuan 2011]; 23 s-1 for glutathione (recombinant His6-tagged isozyme GSTE4-4, pH and temperature not specified in the publication) [Lumjuan 2011]; 23 s-1 for 1-chloro-2,4-dinitrobenzene (recombinant His6-tagged isozyme GSTE4-4, pH and temperature not specified in the publication) [Lumjuan 2011]; 46 s-1 for glutathione (recombinant His6-tagged isozyme GSTE3-3, pH and temperature not specified in the publication) [Lumjuan 2011]; 46 s-1 for 1-chloro-2,4-dinitrobenzene (recombinant His6-tagged isozyme GSTE3-3, pH and temperature not specified in the publication) [Lumjuan 2011]; 51 s-1 for glutathione (recombinant His6-tagged isozyme GSTE5-5, pH and temperature not specified in the publication) [Lumjuan 2011]; 51 s-1 for 1-chloro-2,4-dinitrobenzene (recombinant His6-tagged isozyme GSTE5-5, pH and temperature not specified in the publication) [Lumjuan 2011]
kcat/KM in Aedes aegypti: 0.4 mM-1 s-1 for glutathione (recombinant His6-tagged isozyme GSTE1-1, pH and temperature not specified in the publication) [Lumjuan 2011]; 0.8 mM-1 s-1 for glutathione (recombinant His6-tagged isozyme GSTE2-2 from strain NO, pH and temperature not specified in the publication) [Lumjuan 2011]; 1.4 mM-1 s-1 for glutathione (recombinant His6-tagged isozyme GSTE8-8, pH and temperature not specified in the publication) [Lumjuan 2011]; 3.2 mM-1 s-1 for glutathione (recombinant His6-tagged isozyme GSTE7-7, pH and temperature not specified in the publication) [Lumjuan 2011]; 3.3 mM-1 s-1 for glutathione (recombinant His6-tagged isozyme GSTE2-2 from strain PMD-R, pH and temperature not specified in the publication) [Lumjuan 2011]; 3.9 mM-1 s-1 for glutathione (recombinant His6-tagged isozyme GSTE5-5, pH and temperature not specified in the publication) [Lumjuan 2011]; 5.9 mM-1 s-1 for glutathione (recombinant His6-tagged isozyme GSTE4-4, pH and temperature not specified in the publication) [Lumjuan 2011]; 9 mM-1 s-1 for 1-chloro-2,4-dinitrobenzene (recombinant His6-tagged isozyme GSTE1-1, pH and temperature not specified in the publication) [Lumjuan 2011]; 15 mM-1 s-1 for glutathione (recombinant His6-tagged isozyme GSTE3-3, pH and temperature not specified in the publication) [Lumjuan 2011]; 15 mM-1 s-1 for 1-chloro-2,4-dinitrobenzene (recombinant His6-tagged isozyme GSTE7-7, pH and temperature not specified in the publication) [Lumjuan 2011]; 17 mM-1 s-1 for 1-chloro-2,4-dinitrobenzene (recombinant His6-tagged isozyme GSTE8-8, pH and temperature not specified in the publication) [Lumjuan 2011]; 111 mM-1 s-1 for 1-chloro-2,4-dinitrobenzene (recombinant His6-tagged isozyme GSTE3-3, pH and temperature not specified in the publication) [Lumjuan 2011]; 220 mM-1 s-1 for 1-chloro-2,4-dinitrobenzene (recombinant His6-tagged isozyme GSTE2-2 from strain NO, pH and temperature not specified in the publication) [Lumjuan 2011]; 268 mM-1 s-1 for 1-chloro-2,4-dinitrobenzene (recombinant His6-tagged isozyme GSTE5-5, pH and temperature not specified in the publication) [Lumjuan 2011]; 282 mM-1 s-1 for 1-chloro-2,4-dinitrobenzene (recombinant His6-tagged isozyme GSTE4-4, pH and temperature not specified in the publication) [Lumjuan 2011]; 763 mM-1 s-1 for 1-chloro-2,4-dinitrobenzene (recombinant His6-tagged isozyme GSTE2-2 from strain PMD-R, pH and temperature not specified in the publication) [Lumjuan 2011]
Specific activity in Aedes aegypti: of the seven Epsilon GSTs GSTE1-GSTE5, GSTE7 and GSTE8, GSTE3-3 has the highest maximum velocity of 61.5 micromol/min/mg protein with highest turnover rates being achieved by GSTE3-3 and GSTE5-5 [Lumjuan 2011]
Function in Aedes aegypti: malfunction (partial silencing of either GSTe7 or GSTe2 by RNA interference results in an increased susceptibility to the pyrethroid, deltamethrin) [Lumjuan 2011]; physiological function (GSTE2 is implicated in conferring resistance to DDT for the dengue vector Aedes aegypti. Epsilon GSTs have DDT dehydrochlorinase activity, GSTe2 and two additional Epsilon GST genes, GSTe5 and GSTe7, are expressed at elevated levels in the resistant population and the recombinant homodimer GSTE5-5 also exhibits low levels of DDT dehydrochlorinase activity) [Lumjuan 2011]
Source tissue in Aedes aegypti: larva [Lumjuan 2011]; developmental stage- and gender-specific expression of isozymes GSTE1-GSTE8, overview [Lumjuan 2011]; pupa [Lumjuan 2011]
Cloning in Aedes aegypti: the Epsilon GST class in Aedes aegypti consists of eight sequentially arranged genes spanning 53645 bp on super contig 1.291, which maps to chromosome 2, quantitative RT-PCR isozyme GSTE1-GSTE8 expression analysis in different strains, overview. Overexpression of N-terminally His6-tagged Epsilon GST isozymmes GSTe1, GSTe2, GSTe8, GSTe5, and GSTe7, in Escherichia coli strain BL21 Star (DE3) [Lumjuan 2011]
Purification in Aedes aegypti: recombinant N-terminally His6-tagged Epsilon GSTs from Escherichia cli by nickel affinity chromatography and gel filtration [Lumjuan 2011]
Names used in Aedes aegypti: Epsilon glutathione transferase [Lumjuan 2011]; Epsilon GST [Lumjuan 2011]; GSTE1 [Lumjuan 2011]; GSTE2 [Lumjuan 2011]; GSTE3 [Lumjuan 2011]; GSTE4 [Lumjuan 2011]; GSTE5 [Lumjuan 2011]; GSTE6 [Lumjuan 2011]; GSTE7 [Lumjuan 2011]; GSTE8 [Lumjuan 2011]

Protein in Callithrix jacchus: common marmoset [Uno 2020]
Substrates and products in Callithrix jacchus: glutathione + 1,2-epoxy-3-(4-nitrophenoxy)propane -> ? [Uno 2020]; glutathione + 1-chloro-2,4-dinitrobenzene -> chloride + 2,4-dinitrophenyl-glutathione [Uno 2020]; glutathione + 1-iodohexane -> iodide + hexyl-glutathione (highest affinity substrate for isoforms GSTT1 and GSTM5) [Uno 2020]; glutathione + styrene 7,8-oxide -> ? (highest affinity substrate for isoforms GSTM2 and GSTM5) [Uno 2020]
KM in Callithrix jacchus: 0.009 mM for 1-iodohexane (isoform GSTM5, at pH 7.4 and 25°C) [Uno 2020]; 0.009 mM for 1-iodohexane (isoform GSTT1, at pH 7.4 and 25°C) [Uno 2020]; 0.021 mM for 1-iodohexane (isoform GSTM4, at pH 7.4 and 25°C) [Uno 2020]; 0.022 mM for 1-iodohexane (isoform GSTM2, at pH 7.4 and 25°C) [Uno 2020]; 0.026 mM for 1-iodohexane (isoform GSTM3, at pH 7.4 and 25°C) [Uno 2020]; 0.064 mM for styrene 7,8-oxide (isoform GSTM2, at pH 7.4 and 25°C) [Uno 2020]; 0.09 mM for styrene 7,8-oxide (isoform GSTM5, at pH 7.4 and 25°C) [Uno 2020]; 0.11 mM for styrene 7,8-oxide (isoform GSTM3, at pH 7.4 and 25°C) [Uno 2020]; 0.16 mM for styrene 7,8-oxide (isoform GSTT1, at pH 7.4 and 25°C) [Uno 2020]; 0.183 mM for styrene 7,8-oxide (isoform GSTT4, at pH 7.4 and 25°C) [Uno 2020]; 0.365 mM for styrene 7,8-oxide (isoform GSTM4, at pH 7.4 and 25°C) [Uno 2020]
kcat in Callithrix jacchus: 0.5 s-1 for 1-iodohexane (isoform GSTM2, at pH 7.4 and 25°C) [Uno 2020]; 0.55 s-1 for 1-iodohexane (isoform GSTM4, at pH 7.4 and 25°C) [Uno 2020]; 0.62 s-1 for 1-iodohexane (isoform GSTM3, at pH 7.4 and 25°C) [Uno 2020]; 0.8 s-1 for 1-iodohexane (isoform GSTM5, at pH 7.4 and 25°C) [Uno 2020]; 1.1 s-1 for 1-iodohexane (isoform GSTT1, at pH 7.4 and 25°C) [Uno 2020]; 1.78 s-1 for styrene 7,8-oxide (isoform GSTT4, at pH 7.4 and 25°C) [Uno 2020]; 2.22 s-1 for styrene 7,8-oxide (isoform GSTT1, at pH 7.4 and 25°C) [Uno 2020]; 2.4 s-1 for styrene 7,8-oxide (isoform GSTM2, at pH 7.4 and 25°C) [Uno 2020]; 2.4 s-1 for styrene 7,8-oxide (isoform GSTM3, at pH 7.4 and 25°C) [Uno 2020]; 3.13 s-1 for styrene 7,8-oxide (isoform GSTM4, at pH 7.4 and 25°C) [Uno 2020]; 4.12 s-1 for styrene 7,8-oxide (isoform GSTM5, at pH 7.4 and 25°C) [Uno 2020]
kcat/KM in Callithrix jacchus: 8.3 mM-1 s-1 for styrene 7,8-oxide (isoform GSTM4, at pH 7.4 and 25°C) [Uno 2020]; 10 mM-1 s-1 for styrene 7,8-oxide (isoform GSTT4, at pH 7.4 and 25°C) [Uno 2020]; 13.3 mM-1 s-1 for styrene 7,8-oxide (isoform GSTT1, at pH 7.4 and 25°C) [Uno 2020]; 21.7 mM-1 s-1 for styrene 7,8-oxide (isoform GSTM3, at pH 7.4 and 25°C) [Uno 2020]; 23.3 mM-1 s-1 for 1-iodohexane (isoform GSTM2, at pH 7.4 and 25°C) [Uno 2020]; 23.3 mM-1 s-1 for 1-iodohexane (isoform GSTM3, at pH 7.4 and 25°C) [Uno 2020]; 26.7 mM-1 s-1 for 1-iodohexane (isoform GSTM4, at pH 7.4 and 25°C) [Uno 2020]; 36.7 mM-1 s-1 for styrene 7,8-oxide (isoform GSTM2, at pH 7.4 and 25°C) [Uno 2020]; 45 mM-1 s-1 for styrene 7,8-oxide (isoform GSTM5, at pH 7.4 and 25°C) [Uno 2020]; 88.3 mM-1 s-1 for 1-iodohexane (isoform GSTM5, at pH 7.4 and 25°C) [Uno 2020]; 121.7 mM-1 s-1 for 1-iodohexane (isoform GSTT1, at pH 7.4 and 25°C) [Uno 2020]
Localisation in Callithrix jacchus: cytosol [Uno 2020]
Source tissue in Callithrix jacchus: brain (isoform GSTA4 mRNA is expressed most abundantly in brain) [Uno 2020]; kidney (isoform GSTO2 mRNA is expressed most abundantly in kidney) [Uno 2020]; liver (isoforms GSTA1, GSTA3, GSTA4L, GSTK1, GSTT1, GSTZ1, and MGST1 mRNAs are expressed most abundantly in liver) [Uno 2020]; lung (isoforms GSTM4, GSTO1, and GSTP1 mRNAs are expressed most abundantly in lung) [Uno 2020]; small intestine (isoforms GSTM2, GSTM3, GSTM5, GSTS1, MGST2, and MGST3 mRNAs are expressed most abundantly in small intestine) [Uno 2020]; testis (expression of isoform GSTT4 and GSTT4L mRNAs is detected only in testis) [Uno 2020]
Cloning in Callithrix jacchus: expressed in Escherichia coli BL21 cells [Uno 2020]
Names used in Callithrix jacchus: glutathione S-transferase [Uno 2020]; GST [Uno 2020]; GSTA1 (isoform) [Uno 2020]; GSTA3 (isoform) [Uno 2020]; GSTA4 (isoform) [Uno 2020]; GSTA4L (isoform) [Uno 2020]; GSTK1 (isoform) [Uno 2020]; GSTM2 (isoform) [Uno 2020]; GSTM3 (isoform) [Uno 2020]; GSTM4 (isoform) [Uno 2020]; GSTM5 (isoform) [Uno 2020]; GSTO1 (isoform) [Uno 2020]; GSTO2 (isoform) [Uno 2020]; GSTP1 (isoform) [Uno 2020]; GSTT1 (isoform) [Uno 2020]; GSTT4 (isoform) [Uno 2020]; GSTT4L (isoform) [Uno 2020]; Gstz1 (isoform) [Uno 2020]; MGST1 (isoform) [Uno 2020]; MGST2 (isoform) [Uno 2020]; MGST3 (isoform) [Uno 2020]

References:
[Asaoka 1977a] Asaoka, K.; Ito, H.; Takahashi, K. Monkey glutathione S-aryltransferases. I. Tissue distribution and purification from the liver (1977), J. Biochem., 82, 973-981.
[Asaoka 1977b] Asaoka, K.; Takahashi, K. Monkey glutathione S-aryltransferases. II. Properties of the major enzyme purified from the liver (1977), J. Biochem., 82, 1313-1323.
[Lumjuan 2011] Lumjuan, N.; Rajatileka, S.; Changsom, D.; Wicheer, J.; Leelapat, P.; Prapanthadara, L.A.; Somboon, P.; Lycett, G.; Ranson, H. The role of the Aedes aegypti Epsilon glutathione transferases in conferring resistance to DDT and pyrethroid insecticides (2011), Insect Biochem. Mol. Biol., 41, 203-209.
[Lallement 2014] Lallement, P.A.; Meux, E.; Gualberto, J.M.; Prosper, P.; Didierjean, C.; Saul, F.; Haouz, A.; Rouhier, N.; Hecker, A. Structural and enzymatic insights into lambda glutathione transferases from Populus trichocarpa, monomeric enzymes constituting an early divergent class specific to terrestrial plants (2014), Biochem. J., 462, 39-52.
[Uno 2013] Uno, Y.; Murayama, N.; Kunori, M.; Yamazaki, H. Systematic identification and characterization of glutathione S-transferases in cynomolgus macaque (2013), Biochem. Pharmacol., 86, 679-690.
[Musdal 2015] Musdal, Y.; Mannervik, B. Substrate specificities of two tau class glutathione transferases inducible by 2,4,6-trinitrotoluene in poplar (2015), Biochim. Biophys. Acta, 1850, 1877-1883.
[Uno 2020] Uno, Y.; Uehara, S.; Tanaka, S.; Murayama, N.; Yamazaki, H. Systematic characterization of glutathione S-transferases in common marmosets (2020), Biochem. Pharmacol., 174, 113835 .
[Perperopoulou 2016] Perperopoulou, F.; Ataya, F.S.; Fouad, D.; Malik, A.; Saeed, H.M.; Labrou, N.E. Biochemical characterization of the detoxifying enzyme glutathione transferase P1-1 from the camel Camelus dromedarius (2016), Cell Biochem. Biophys., 74, 459-472 .